The Synuclein (Synuclein) Family (TC 1.C.77)
============================================

Transporter Classification Database family. Class 1: Channels/Pores; subclass 1.C: Pore-Forming Toxins (Proteins and Peptides).

α-Synuclein is a cytreolic protein in neurons that when mutated promotes Parkinson's disease (PD) (Waxman and Giasson, 2009). In solution it is disordered, but in membranes it forms amphipathic helices. Three mutations in synuclein (A30P, E46K and A53T) give rise to PD. Like other cytotoxic amylins (TC #1.C.49), synuclein forms channels in artificial and biological membranes, and the mutations that promote early onset PD alter channel formation (Caughey and Lansbury, 2003; Fredenburg et al., 2007; Rochet et al., 2004). Altered ion channel formation by the Parkinson's-diesease-linked E46K mutant of alpha-synuclein is corrected by GM3 but not by GM1 gangliosides (Di Pasquale et al., 2010). Homologues are found in animals including C. elegans. Sequence similarity is observed for late embryogenesis abundant proteins (e.g., ABE88565) of Medicago truncatula and the Dauer up-regulated (Dur-1) proteins of C. elegans. Synucleins and their homologues contain an 11-residue repeat unit of sequence: KTKEGVVX4 (occurring 5 times from residue 10 to residue 68 in α-synuclein). The first N-terminal amino acids of alpha-synuclein are essential for alpha-helical structure formation in vitro and membrane binding in yeast (Vamvaca et al., 2009). Voltage-activated complexation of alpha-synuclein with three beta-barrel channels: VDAC, MspA, and alpha-hemolysin has been demonstrated (Hoogerheide et al. 2021).

α-Synuclein is a cystolic protein that is disordered in an aqueous enviroment but develops a highly helical conformation when bound to membranes having a negatively charged surface and a large curvature. It exhibits a membrane-permeabilizing activity that has been attributed to oligomeric protofibrillar forms. Monomeric wild-type α-Synuclein and two mutants associated with familial PD, E46K and A53T, formed ion channels with well-defined conductance states in membranes with a trans-negative potential (Zakharov et al., 2007). Another familial mutant, A30P, known to have a lower membrane affinity, did not form ion channels. Ca2 prevented channel formation when added to membranes before α-Synuclein and decreased channel conductance when added to preformed channels. In contrast to the monomer, membrane permeabilization by oligomeric α-Synuclein was not characterized by formation of discrete channels. Thus, discrete ion channels with well-defined conductance states were formed in the presence of a membrane potential by one or several moleules of monomeric α-Synuclein in an alpha-helical conformation. Such channels may have a role in the normal function and/orpathophysiology of the protein (Zakharov et al., 2007).

VDAC provides the primary regulating pathway of water-soluble metabolites and ions across the mitochondrial outer membrane (Rostovtseva et al. 2021). VDAC responds to sufficiently large transmembrane potentials by transitioning to gated states in which ATP/ADP flux is reduced and calcium flux is increased. Two cytosolic proteins, tubulin, and α-synuclein (αSyn), dock with VDAC by a mechanism in which the transmembrane potential draws their disordered, polyanionic C-terminal domains into and through the VDAC channel, thus physically blocking the pore. For both tubulin and αSyn, the blocked state is observed at much lower transmembrane potentials than VDAC gated states, such that in the presence of these cytosolic docking proteins, VDAC's sensitivity to transmembrane potential is dramatically increased. The features of the VDAC gated states relevant to reduced metabolite flux and increased calcium flux are preserved in the blocked state induced by either docking protein (Rostovtseva et al. 2021).

Another study suggested that a distinct transmembrane pore complex formed not by monomers, but by synuclein oligomers. In this case, pore formation was inhibited by co-incubation with the aggregation inhibitor, baicalein (Schmidt et al. 2012). Aberrant accumulation of α- and β-synuclein in degradative organelles are features of presenilin-1 -/- neurons, and similar events may promote the formation of alpha-synuclein inclusions associated with neurodegenerative diseases (Wilson et al. 2004). Cyclophilin D binds to the acidic C-terminal region of alpha-Synuclein and affects its aggregation characteristics (Torpey et al. 2020).